Compound: Low-density lipoprotein L-serine
KEGG compound C04128

Properties
- Formula: C4H6N2O3R2

Reactions
- ATP + Low-density lipoprotein L-serine <=> ADP + Low-density lipoprotein O-phospho-L-serine (R04403, EC 2.7.11.29)

Comment
- Generic compound in reaction hierarchy

Cross-references
- PubChem: 6814
